xpaC-yaaN
Bacillus subtilis 168, DBTBS 4.1

Genes
Genes Synonyms Direction Genome position Function COG ID
xpaC
+ 35845..36459 COG4915R
yaaN
+ 36478..37638 COG3853P

Operon evidence: Northern blotting
Reference: BSORF

Promoters

Binding factor Regulation Location Absolute position Binding seq.(cis-element) Experimental evidence
SigW Promoter ND 35765..35807 GAAGATGAAACTTGTTTAAGGATTGAACGTAGTAGATAATAAT Huang X, et al. (1999): RO
Cao M, et al. (2002): AR

Terminator

No Data
